Organism: Parvibaculum lavamentivorans (strain DS-1 / DSM 13023 / NCIMB 13966)

Member: Thymidylate synthase, gene thyA (Plav_2448), UniProt A7HVX4, EC 2.1.1.45
  dUMP + (6R)-5,10-methylene-5,6,7,8-tetrahydrofolate = 7,8-dihydrofolate + dTMP [RHEA:12104]
  Location: Cytoplasm
  Evidence for the pathway: by sequence model

Pathway: dTTP biosynthesis (pyrimidine metabolism) in Parvibaculum lavamentivorans (strain DS-1 / DSM 13023 / NCIMB 13966).
